Organism: Escherichia coli K-12 MG1655
General function: transcription, DNA-templated
Specific function: Down-regulates hemolysin expression, in complex with H-NS, and can also stimulate transposition events in vivo. Binds DNA and influences DNA topology in response to environmental stimuli. Involved in persister cell formation, acting downstream of mRNA interferase (toxin) MqsR. Decreases biofilm formation by repressing the transcription of fimbrial genes fimA and ihfA, and by repressing the transcription of tRNAs corresponding to rare codons, which are abundant in type 1 fimbrial genes.

Gene Ontology
Function: DNA binding; regulation of gene expression; regulation of transcription, DNA-templated; transcription, DNA-templated

Protein: Hemolysin expression-modulating protein Hha (hha, b0460, UniProt P0ACE3)